Reaction: dTDP-3,4-dioxo-2,6-dideoxy-D-glucose <-> dTDP-4-oxo-2,6-dideoxy-alpha-D-glucose (SABIO-RK)